Candidate Homo sapiens genes, from OCR of the figure and alias matching: SIL1

Caption: Metabolism of BaP and Phe leads to dihydrodiols, phenols, tetraols and DNA damage via the diol epoxide pathway. BaP, benzo[a]pyrene; BPDE, benzo[a]pyrene7.8-diol-9,10-epoxide; BPDE-N2-dG, benzo[a]pyrene-7,8-diol-9,10- epoxide-N2-deoxyguanosine adduct; trans, anti-BaPT, benzo[a]pyrene-7,8,9,10-tetrol; Phe, phenanthrene; PheDE, phenanthrene-1,2-diol-3,4-epoxide; PheT, phenanthrene-1,2,3,4-tetrol; P450, cytochrome P450; EH, epoxide hydrolase. AKR, aldo-keto reductases.
Paper: Applying tobacco, environmental and dietary-related biomarkers to understand cancer etiology and evaluate prevention strategies. Lisa A. Peterson, et al. Cancer Epidemiol Biomarkers Prev. ;29(10):1904-1919. PMC7423750, F3
Pathway figure: Metabolism of BaP and Phe leads to dihydrodiols, phenols, tetraols and DNA damage via the diol epoxide pathway
